One subsystem of iJB785, a genome-scale metabolic model of Synechococcus elongatus PCC 7942: 44 reactions.

Boundary reactions, extracellular space, leaves the system: L-Glutamine; L-Arginine; Putrescine; Fe2+; Spermidine; Nickel; Cyanate; Methanol; Chloride.
Boundary reactions, extracellular space, both ways: Bicarbonate; Manganese; Magnesium; Calcium; Ammonium; Copper; Potassium; H2O; O2; CO2; Co2+; Nitrate; Zinc; Iron (Fe3+); Sulfate; Molybdate; Sodium; H+; Photon (400nm-420nm); Photon (420nm-440nm); Photon (417 to 472 nm, indigo/blue); Photon (460nm-480nm); Photon (451 to 526 nm, blue/green); Photon (500nm-520nm); Photon (520nm-540nm); Photon (540nm-560nm); Photon (560nm-580nm); Photon (580nm-600nm); Photon (600nm-620nm); Photon (620nm-640nm); Photon (640nm-660nm); Photon (660nm-680nm); Photon (680nm-700nm); Phosphate.
Boundary reactions, extracellular space, enters the system: L-Leucine.

Subsystem: Extracellular exchange